# N(4)-(beta-N-acetylglucosaminyl)-L-asparaginase (AGA, UniProt P20933)

Organism: Homo sapiens
EC: 3.5.1.26

## Function
Cleaves the GlcNAc-Asn bond which joins oligosaccharides to the peptide of asparagine-linked glycoproteins.

## Reactions catalysed
Glycoprotein + Aspartylglycosamine => N-Acetyl-b-glucosaminylamine + L-Aspartic acid